RHEA:59780: Transferases; Transferring alkyl or aryl groups, other than methyl groups; Transferring alkyl or aryl groups, other than methyl groups

Enzyme classification: EC 2.5.1.162, Transferases; Transferring alkyl or aryl groups, other than methyl groups; Transferring alkyl or aryl groups, other than methyl groups
Equation: L-histidine + S-adenosyl-L-methionine = (2S)-2-amino-4-{[(1S)-1-carboxy-2-(1H-imidazol-4-yl)ethyl]amino}butanoate + S-methyl-5'-thioadenosine + H(+)
Participants:
- L-histidine [L-histidine zwitterion]: CHEBI:57595; formula C6H9N3O2, charge 0; SMILES [NH3+][C@@H](Cc1c[nH]cn1)C(=O)[O-]
- S-adenosyl-L-methionine [S-adenosyl-L-methionine zwitterion]: CHEBI:59789; formula C15H23N6O5S, charge 1; SMILES C[S+](CC[C@H]([NH3+])C(=O)[O-])C[C@H]1O[C@@H](n2cnc3c(N)ncnc32)[C@H](O)[C@@H]1O
- (2S)-2-amino-4-{[(1S)-1-carboxy-2-(1H-imidazol-4-yl)ethyl]amino}butanoate [N-[(3S)-3-amino-3-carboxypropyl]-L-histidine dizwitterion]: CHEBI:143196; formula C10H16N4O4, charge 0; SMILES [NH3+][C@@H](CC[NH2+][C@@H](Cc1c[nH]cn1)C(=O)[O-])C(=O)[O-]
- S-methyl-5'-thioadenosine [5'-S-methyl-5'-thioadenosine]: CHEBI:17509; formula C11H15N5O3S, charge 0; SMILES CSC[C@H]1O[C@@H](n2cnc3c(N)ncnc32)[C@H](O)[C@@H]1O
- H(+) [hydron]: CHEBI:15378; formula H, charge 1; SMILES [H+]
Reaction SMILES (left to right): [NH3+][C@@H](CC1=CNC=N1)C(=O)[O-].C[S+](CC[C@H]([NH3+])C(=O)[O-])C[C@H]1O[C@@H](N2C=NC3=C2N=CN=C3N)[C@H](O)[C@@H]1O>>[NH3+][C@@H](CC[NH2+][C@@H](CC1=CNC=N1)C(=O)[O-])C(=O)[O-].CSC[C@H]1O[C@@H](N2C=NC3=C2N=CN=C3N)[C@H](O)[C@@H]1O.[H+]
Status: approved, chemically balanced.
Cross-references: MetaCyc RXN-19827

Enzymes curated in Swiss-Prot (3 proteins, 3 organisms):
- Pseudomonas aeruginosa (strain ATCC 15692 / DSM 22644 / CIP 104116 / JCM 14847 / LMG 12228 / 1C / PRS 101 / PAO1): cntL, L-histidine 2-aminobutanoyltransferase (Q9HUX4; physiological direction left-to-right; experimental; PMID:29091735)
- Pseudomonas aeruginosa (strain UCBPP-PA14): cntL, L-histidine 2-aminobutanoyltransferase (A0A0H2ZHV3; physiological direction left-to-right; experimental; PMID:29214991)
- Yersinia pestis: smtA3, L-histidine 2-aminobutanoyltransferase (Q8D035; physiological direction left-to-right; curator inference; PMID:29618515)

Literature: PMID:29618515, PMID:29091735, PMID:29214991
